eudesmol biosynthesis

Source: MetaCyc pathway diagram

Processes:
1. (2E,6E)-farnesyl diphosphate + H2O => β-eudesmol + diphosphate
   catalysed by: β-eudesmol synthase
2. H2O + (2E,6E)-farnesyl diphosphate => diphosphate + α-eudesmol
   catalysed by: β-eudesmol synthase
3. (2E,6E)-farnesyl diphosphate + H2O => diphosphate + 10-epi-γ-eudesmol
   catalysed by: β-eudesmol synthase

Identifier: PWY-6271
